Relations of Homo sapiens PDZD2 in Comparative Toxicogenomics Database, through Pathway Commons
This database curates links between chemicals and genes. Its gene-to-gene pairs are inferred by rule, often only because both genes are linked to the same chemical, so the cited papers may not show a direct effect.

PDZD2 has its expression controlled by NOG [PMID 27188386].
PDZD2 has its state changed by AQP7 [PMID 11972053, 32406909]; AQP9 [PMID 11972053, 19341753, 32406909]; AS3MT [PMID 28537708, 32406909]; CTSL [PMID 23968587, 32406909]; GSTO1 [PMID 16930657, 32406909]; PNP [PMID 12928150, 19248796, 32406909]; SLCO1B1 [PMID 16479312, 32406909].
PDZD2 is affected by (-)-epigallocatechin 3-gallate [PMID 31195006]; 17beta-estradiol [PMID 17404688, 20660070]; Aflatoxin B2 alpha [PMID 30157460]; Arsenic [PMID 25304211, 32525701]; Arsenic Trioxide [PMID 15761015]; Lactic Acid [PMID 30851411]; S-(1,2-dichlorovinyl)-L-cysteine [PMID 33725128, 35811015]; acrylamide [PMID 32763439]; aflatoxin B1 [PMID 30157460]; all-trans-retinoic acid [PMID 21934132]; aristolochic acid A [PMID 33212167]; arsenite(3-) [PMID 32406909]; benzo[a]pyrene [PMID 27901495, 30157460]; benzo[a]pyrene diol epoxide I [PMID 19150397]; benzo[e]pyrene [PMID 30157460]; bisphenol A [PMID 31601247]; calcitriol [PMID 16002434]; dioxygen [PMID 26516004]; dorsomorphin [PMID 27188386]; doxorubicin [PMID 29803840]; fulvestrant [PMID 31601247]; lipopolysaccharide [PMID 35811015]; methapyrilene [PMID 30157460]; methylmercury chloride [PMID 28001369]; nickel atom [PMID 24768652, 25583101].
PDZD2 is affected by nickel dichloride [PMID 17312168]; nickel sulfate [PMID 22714537]; p-chloromercuribenzoic acid [PMID 26272509, 27188386]; potassium chromate [PMID 22714537]; progesterone [PMID 17404688, 20660070]; sulforaphane [PMID 31838189]; tert-butyl hydroperoxide [PMID 15336504]; valproic acid [PMID 23179753, 24383497].
PDZD2 is in a complex with G3BP1.